# UGT2B15 substrate
KEGG drug group DG03187

Class
Metabolizing enzyme substrate
DG02924  UGT substrate

Members
D01966  Ezetimibe (JAN/USP/INN)  <JP/US>
D00365  Lorazepam (JP19/USP/INN)  <JP/US>
Viloxazine
D08673  Viloxazine (INN)
D02572  Viloxazine hydrochloride (USAN)  <US>
